Gjd3 (MGI:MGI:2384150)
GO-CAM causal activity model. Organism: Mus musculus.

Annotated activities:
- Gjd3 has monoatomic ion channel activity [direct assay: PMID 15879306]
Other statements:
- Gjd3 (located in gap junction) [direct assay: PMID 12681499]
- Gjd3 (part of connexin complex) [genetic interaction: PMID 15879306]